MNXR196426: trimethylurate monooxygenase

Reaction: NADH + 1,3,7-Trimethyluric acid + H(+) + O2 = 1,3,7-trimethyl-5-hydroxyisourate + NAD(+) + H2O
Mass and charge balanced.
Compounds:
- NADH (MNXM10; chebi:57945), C21H27N7O14P2, charge -2, SMILES NC(=O)C1=CN([C@@H]2O[C@H](COP(=O)([O-])OP(=O)([O-])OC[C@H]3O[C@@H](N4C=NC5=C4N=CN=C5N)[C@H](O)[C@@H]3O)[C@@H](O)[C@H]2O)C=CC1
- 1,3,7-Trimethyluric acid (MNXM1368926; seedM:cpd15077), C8H10N4O3, charge 0, SMILES CN1C(=O)N(C)C(O)=C2C1=NC(=O)N2C
- H(+) (MNXM1; mnx:PROTON), H, charge 1, SMILES [H+]
- O2 (MNXM735438; chebi:15379), O2, charge 0, SMILES O=O
- 1,3,7-trimethyl-5-hydroxyisourate (MNXM147662; chebi:90885), C8H10N4O4, charge 0, SMILES CN1C(=O)N(C)C2=NC(=O)N(C)C2(O)C1=O
- NAD(+) (MNXM8; chebi:57540), C21H26N7O14P2, charge -1, SMILES NC(=O)C1=CC=C[N+]([C@@H]2O[C@H](COP(=O)([O-])OP(=O)([O-])OC[C@H]3O[C@@H](N4C=NC5=C4N=CN=C5N)[C@H](O)[C@@H]3O)[C@@H](O)[C@H]2O)=C1
- H2O (WATER; mnx:WATER), H2O, charge 0, SMILES [H]O[H]
EC numbers: 1.14.13.212 (1,3,7-trimethyluric acid 5-monooxygenase)

The same reaction in each source database:
- ModelSEED rxn47409 (trimethylurate monooxygenase): NADH + O2 + H+ + 1,3,7-Trimethyluric acid = H2O + NAD + 1,3,7-trimethyl-5-hydroxyisourate
